RAD1 (RAD1 homolog (S. pombe))
Signalling relations curated in SPIKE. Organism: Homo sapiens.

- Member of: 911-complex (complex)
- Interacts with: PRKN (IP) [PMID 16169070]; MAP1LC3A (Y2H) [PMID 16169070]; RAD17 (IP) [PMID 16189514]; RAD9A (IP) [PMID 16189514]; MAP1LC3B (IP) [PMID 16169070]; TBP (IP) [PMID 16713569]; DNAJC7 (IP) [PMID 16189514]